# DNA polymerase III subunit theta
KEGG ortholog K02345
Symbol: holE
EC: 2.7.7.7

Pathways:
DNA replication (map03030)
Mismatch repair (map03430)
Homologous recombination (map03440)

Functional classification:
KEGG Orthology (KO) > Brite Hierarchies > Protein families: genetic information processing > DNA replication proteins
KEGG Orthology (KO) > Brite Hierarchies > Protein families: genetic information processing > DNA repair and recombination proteins
Enzymes > 2. Transferases > 2.7  Transferring phosphorus-containing groups > 2.7.7  Nucleotidyltransferases > 2.7.7.7  DNA-directed DNA polymerase
DNA replication proteins > Prokaryotic type > DNA Replication Elongation Factors > Elongation factors (bacterial) > DNA polymerase III holoenzyme
DNA repair and recombination proteins > Prokaryotic type > SSBR (single strand breaks repair) > MMR (mismatch excision repair) > DNA polymerase III holoenzyme

Genes in model organisms:
Escherichia coli K-12 MG1655: holE

Cross-references:
GO: 0003887

References:
Taft-Benz SA and Schaaper RM. The theta subunit of Escherichia coli DNA polymerase III: a role in stabilizing the epsilon proofreading subunit. J Bacteriol 186:2774-80 (2004) doi:10.1128/JB.186.9.2774-2780.2004
Chikova AK and Schaaper RM. The bacteriophage P1 hot gene, encoding a homolog of the E. coli DNA polymerase III theta subunit, is expressed during both lysogenic and lytic growth stages. Mutat Res 624:1-8 (2007) doi:10.1016/j.mrfmmm.2007.01.014
